Variant: PPP2R1A mutation
KEGG variant 5518v1, Homo sapiens
Type: Loss of function
Gene: PPP2R1A  serine/threonine-protein phosphatase 2A 65 kDa regulatory subunit A alpha isoform isoform 1

Variations
mutations; OmimVar: 605983

Networks
Chromosome cohesion and segregation (nt06512)
PI3K signaling (nt06530)

Diseases
Autosomal dominant intellectual developmental disorder (H00773)
Houge-Janssens syndrome (H02632)

References
Lenaerts L et al. The broad phenotypic spectrum of PPP2R1A-related neurodevelopmental disorders correlates with the degree of biochemical dysfunction. Genet Med 23:352-362 (2021) doi:10.1038/s41436-020-00981-2
Houge G et al. B56delta-related protein phosphatase 2A dysfunction identified in patients with intellectual disability. J Clin Invest 125:3051-62 (2015) doi:10.1172/JCI79860
